Category: Arthritis, Collagen-Induced
Organism: Homo sapiens
Source: DisGeNet, disease

Members (39):
ABCB1, ACSL1, ACSL4, ACSL5, ADIPOQ, AHR, ALB, CALCA, CAT, CD69, COL2A1, CP, CRP, DNMT1, EGFR, GSK3B, IFNG, IL10, IL13, IL17A, IL1B, IL1RL1, IL33, IL4, IL6, LEP, MMP3, MPO, PTGER4, RAG2, SAA1, SFRP4, STAT1, STAT3, TAC1, TNF, TNFRSF11B, TXNDC5, VEGFA